PCDHGB1: pathway-derived functional interactions
Reactome functional interaction network. Organism: Homo sapiens.

PCDHGB1 is acted on by [catalysis, same complex, shared input] CTNNB1.
PCDHGB1 is functionally linked, without direction, to [same complex, shared input] ACTA1, ACTA2, ACTB, ACTBL2, ACTC1, ACTG1, ACTG2, CTNNA2.
PCDHGB1 is functionally linked, without direction, to [same complex] CTNNA1, CTNNA3, CTNNAL1.
PCDHGB1 is functionally linked, without direction, to [shared input] CDH1, CDH10, CDH11, CDH12, CDH13, CDH15, CDH16, CDH17, CDH18, CDH19, CDH20, CDH22, CDH23, CDH24, CDH3, CDH4, CDH5, CDH6, CDH7, CDH8, CDH9, CDHR1, CDHR2, CELSR1, CELSR2, CELSR3, DCHS1, FAT1, FAT2, PCDH1, PCDH10, PCDH11X, PCDH11Y, PCDH12, PCDH15, PCDH20, PCDH7, PCDH8, PCDH9, PCDHA1, PCDHA10, PCDHA11, PCDHA12, PCDHA13, PCDHA2, PCDHA3, PCDHA4, PCDHA5, PCDHA6, PCDHA7, PCDHA8, PCDHA9, PCDHAC1, PCDHAC2, PCDHB1, PCDHB10, PCDHB11, PCDHB12, PCDHB13, PCDHB14, PCDHB15, PCDHB16, PCDHB2, PCDHB3, PCDHB4, PCDHB5, PCDHB6, PCDHB7, PCDHB8, PCDHGA1, PCDHGA10, PCDHGA11, PCDHGA12, PCDHGA2, PCDHGA3, PCDHGA5, PCDHGA6, PCDHGA7, PCDHGA8, PCDHGB2, PCDHGB4, PCDHGB6, PCDHGB7, PCDHGC3, PCDHGC4, PCDHGC5.